Organism: Homo sapiens
Source: CORUM
Cell line: HEK 293
Purification: tandem affinity purification
Reference: PMID 17979178

Subunits (4):
- MAP2K2 (mitogen-activated protein kinase kinase 2): Dual specificity mitogen-activated protein kinase kinase 2
- MAP2K1 (mitogen-activated protein kinase kinase 1): Dual specificity mitogen-activated protein kinase kinase 1
- BRAF (B-Raf proto-oncogene, serine/threonine kinase): Serine/threonine-protein kinase B-raf
- YWHAE (tyrosine 3-monooxygenase/tryptophan 5-monooxygenase activation protein epsilon): 14-3-3 protein epsilon

Complex: BRAF-MAP2K1-MAP2K2-YWHAE complex
Functions: signaling; mitogen-activated protein kinase kinase binding; 14-3-3 protein binding; protein serine/threonine kinase binding
